Category: Osteogenesis imperfecta type IV (disorder)
Organism: Homo sapiens
Source: DisGeNet, disease

Members (10):
- COL1A1, COL1A2, CRTAP, FKBP10, PPIB, SERPINF1, SP7, SPARC, TMEM38B, WNT1